EC 1.11.2.2: myeloperoxidase (BRENDA) (part 2 of 4)

Zuurbier, K.W.; Bakkenist, A.R.; Wever, R.; Muijsers, A.O. The chlorinating activity of human myeloperoxidase: high initial activity at neutral pH value and activation by electron donors (1990), Biochim. Biophys. Acta, 1037, 140-146.
Organisms: Homo sapiens
Natural substrates and products: Cl- + H2O2 + H+ -> HClO + H2O
Substrates and products: monochlorodimedone + H2O2 -> ?
Cofactors: heme
Activators (+): 5-aminosalicylic acid (converts inactive myeloperoxidase compound II rapidly into active myeloperoxidase); ascorbic acid (converts inactive myeloperoxidase compound II into active myeloperoxidase); ferrocyanide (converts inactive myeloperoxidase compound II into active myeloperoxidase)
KM: 0.03 mM for H2O2 (apparent value, measured after 100 ms, in 50 mM phosphate buffer, at pH 7.2 and 20°C)
kcat: 13 s-1 for H2O2 (apparent value, measured after 15 s, in 50 mM phosphate buffer, at pH 7.2 and 20°C); 25 s-1 for H2O2 (apparent value, measured after 1 s, in 50 mM phosphate buffer, at pH 7.2 and 20°C); 320 s-1 for H2O2 (apparent value, measured after 100 ms, in 50 mM phosphate buffer, at pH 7.2 and 20°C)
Source tissue: leukocyte
pH stability: 7.2 (the enzymic activity at pH 7.2 rapidly declines in time (from 100 ms up to 15 s))
Names used: donor:hydrogen-peroxide oxidoreductase; MPO

Kozik, A.; Golda, A.; Mak, P.; Suder, P.; Silberring, J.; Barbasz, A.; Rapala-Kozik, M. Myeloperoxidase-catalyzed oxidative inactivation of human kininogens: the impairment of kinin-precursor and prekallikrein-binding functions (2010), Biol. Chem., 392, 263-274.
Organisms: Homo sapiens
Natural substrates and products: Cl- + H2O2 + H+ -> HClO + H2O
Cofactors: heme
Function: physiological function (upon the action of the MPO-H2O2-chloride system, two of the major functional activities of kininogens: the susceptibility of high-molecular mass kininogen and low-molecular mass kininogen to kinin-forming action of kallikreins and the prekallikrein-binding capability of high-molecular mass kininogen, are dramatically impaired)
Localisation: cytoplasm (cytoplasmic granule)
Source tissue: neutrophil
Names used: donor:H2O2 oxidoreductase; MPO

Moguilevsky, N.; Garcia-Quintana, L.; Jacquet, A.; Tournay, C.; Fabry, L.; Pierard, L.; Bollen, A. Structural and biological properties of human recombinant myeloperoxidase produced by Chinese hamster ovary cell lines (1991), Eur. J. Biochem., 197, 605-614.
Organisms: Homo sapiens
Natural substrates and products: Cl- + H2O2 + H+ -> HClO + H2O
Substrates and products: 2-phenylenediamine + H2O2 -> ?; o-dianisidine + H2O2 -> ?
Cofactors: heme
Activators (+): NaCl (maximal activity in the presence of 200 mM NaCl)
Specific activity: 7.9 units/mg (spent culture medium, using 2-phenylenediamine as substrate, in 100 mM sodium phosphate, pH 5.0, 150 mM NaCl, at 25°C), 537 units/mg (recombinant enzyme after 67.8fold purification, using 2-phenylenediamine as substrate, in 100 mM sodium phosphate, pH 5.0, 150 mM NaCl, at 25°C), 857 units/mg (recombinant enzyme after 67.8fold purification, using O-dianisidine as substrate, in 100 mM sodium phosphate, pH 5.0, 150 mM NaCl, at 25°C), 800 units/mg (natural MPO, using O-dianisidine as substrate, in 100 mM sodium phosphate, pH 5.0, 150 mM NaCl, at 25°C)
Source tissue: leukocyte
Post-translational modification: glycoprotein (recombinant MPO has a high mannose content of 7.7%, clearly higher than the level found in the natural enzyme (4.6%))
Subunits: homodimer (2 * 84000, recombinant MPO is secreted essentially as a monomeric, heme-containing, single-chain precursor of 84000 Da which exhibits peroxidase activity, gel filtration)
Molecular weight: 84000 Da (2 * 84000, recombinant MPO is secreted essentially as a monomeric, heme-containing, single-chain precursor of 84000 Da which exhibits peroxidase activity, gel filtration); 150000 Da (natural MPO, gel filtration)
pH optimum: 5 (maximal activity around pH 5.0, recombinant and natural MPO)
Cloning: expressed in CHO cell line 24.1.7
Purification: Q-Sepharose column chromatography, carboxymethyl-Sepharose column chromatography, chelating-Sepharose column chromatography, and Sephacryl S200 gel filtration
Names used: MPO

Zuurbier, K.W.; van den Berg, J.D.; Van Gelder, B.F.; Muijsers, A.O. Human hemi-myeloperoxidase. Initial chlorinating activity at neutral pH, compound II and III formation, and stability towards hypochlorous acid and high temperature (1992), Eur. J. Biochem., 205, 737-742.
Organisms: Homo sapiens
Natural substrates and products: Cl- + H2O2 + H+ -> HClO + H2O
Substrates and products: monochlorodimedone + H2O2 -> dichlorodimedone + H2O
Cofactors: heme
Inhibitors (-): HClO
IC50: 0.032 mM for HClO (hemi-MPO, in in 150 mM KCI and 50 mM potassium phosphate pH 7.2, at 20°C); 0.05 mM for HClO (dimeric MPO, in in 150 mM KCI and 50 mM potassium phosphate pH 7.2, at 20°C)
Function: physiological function (MPO is involved in the defence mechanism of the body against microorganisms)
Source tissue: leukocyte; neutrophil
Post-translational modification: glycoprotein
Subunits: dimer
Molecular weight: 110000 Da (dimeric mature enzyme, SDS-PAGE)
Thermal stability: 80 °C (at 80°C the native dimeric MPO retains remarkable stability (50% activity left after 72 min), but hemi-MPO has already been inactivated by 50% after 4.5 min)
Names used: donor: H2O2 oxidoreductase; hemi-MPO (reductive alkylation converts the normal dimeric enzyme into two protomers, hemi-myeloperoxidase); hemi-myeloperoxidase (reductive alkylation converts the normal dimeric enzyme into two protomers, hemi-myeloperoxidase)

Furtmuller, P.G.; Obinger, C.; Hsuanyu, Y.; Dunford, H.B. Mechanism of reaction of myeloperoxidase with hydrogen peroxide and chloride ion (2000), Eur. J. Biochem., 267, 5858-5864.
Organisms: Bos taurus, Homo sapiens
Protein: MPO (P05164) [Homo sapiens]
Substrates and products: Cl- + H2O2 + H+ -> HClO + H2O [Bos taurus, Homo sapiens]
Cofactors: heme [Bos taurus, Homo sapiens]
Source tissue: neutrophil [Homo sapiens]; spleen [Bos taurus]

Furtmuller, P.G.; Jantschko, W.; Regelsberger, G.; Jakopitsch, C.; Moguilevsky, N.; Obinger, C. A transient kinetic study on the reactivity of recombinant unprocessed monomeric myeloperoxidase (2001), FEBS Lett., 503, 147-150.
Organisms: Homo sapiens
Substrates and products: Br- + H2O2 + H+ -> ?; Cl- + H2O2 + H+ -> HClO + H2O; I- + H2O2 + H+ -> ?; thiocyanate + H2O2 + H+ -> ?
Cofactors: heme
Source tissue: leukocyte
Post-translational modification: glycoprotein
Subunits: homodimer (2 * 84000, human recombinant unprocessed myeloperoxidase, SDS-PAGE)
Molecular weight: 84000 Da (2 * 84000, human recombinant unprocessed myeloperoxidase, SDS-PAGE)
Cloning: human recombinant unprocessed monomeric myeloperoxidase is expressed in CHO cells
Names used: MPO

Panasenko, O.M.; Spalteholz, H.; Schiller, J.; Arnhold, J. Myeloperoxidase-induced formation of chlorohydrins and lysophospholipids from unsaturated phosphatidylcholines (2003), Free Radic. Biol. Med., 34, 553-562.
Organisms: Homo sapiens
Substrates and products: Cl- + H2O2 -> HClO + H2O; in the presence of the complete MPO/H2O2/Cl- system, lyso-products and chlorohydrins are only formed at pH values lower than pH 6.0 with an optimum at pH 4.3
Cofactors: heme
Inhibitors (-): Sodium azide
Function: physiological function (hypochlorite formed by the MPO-H2O2-Cl- system is responsible for modification in unsaturated phosphatidylcholines (e.g. 1-palmitoyl-2-oleoyl-sn-glycero-3-phosphocholine, 1-palmitoyl-2arachidonoyl-sn-glycero-3-phosphocholine, 1-stearoyl-2-linoleoyl-sn-glycero-3-phosphocholine, or 1-palmitoyl-2-docosahexenoyl-sn-glycero-3-phosphocholine). The formation of lysophospholipids and chlorohydrins from unsaturated phosphatidylcholines by myeloperoxidase can be relevant in vivo under acute inflammatory conditions)
Source tissue: neutrophil
Names used: donor:hydrogen peroxide oxidoreductase; MPO

Meotti, F.C.; Jameson, G.N.; Turner, R.; Harwood, D.T.; Stockwell, S.; Rees, M.D.; Thomas, S.R.; Kettle, A.J. Urate as a physiological substrate for myeloperoxidase: implications for hyperuricemia and inflammation (2010), J. Biol. Chem., 186, 12901-12911.
Organisms: Homo sapiens
Natural substrates and products: ascorbate + H2O2 -> ?; Cl- + H2O2 -> HClO + H2O; tyrosine + H2O2 -> ?; urate + H2O2 -> 5-hydroxyisourate + H2O
Cofactors: heme
Inhibitors (-): Urate
IC50: 0.0093 mM for Urate (pH and temperature not specified in the publication)
Expression: up-regulated (urate enhances MPO-dependent consumption of nitric oxide)
Source tissue: blood plasma; leukocyte; neutrophil
Names used: MPO

Marquez, L.A.; Dunford, H.B. Chlorination of taurine by myeloperoxidase. Kinetic evidence for an enzyme-bound intermediate (1994), J. Biol. Chem., 269, 7950-7956.
Organisms: Bos taurus
Natural substrates and products: Cl- + H2O2 + H+ + taurine + H+ -> taurine monochloroamine + 2 H2O (the taurine chlorination reaction mediated by the myeloperoxidase system in vivo may involve an enzyme intermediate species rather than free HOCl)
Inhibitors (-): H2O2 (inhibition of taurine chlorination by H2O2 becomes significant at about pH 6.6 and higher)
Source tissue: spleen
Names used: donor: H2O2 oxidoreductase

Hazen, S.L.; d'Avignon, A.; Anderson, M.M.; Hsu, F.F.; Heinecke, J.W. Human neutrophils employ the myeloperoxidase-hydrogen peroxide-chloride system to oxidize alpha-amino acids to a family of reactive aldehydes. Mechanistic studies identifying labile intermediates along the reaction pathway (1998), J. Biol. Chem., 273, 4997-5005.
Organisms: Homo sapiens
Substrates and products: Cl- + H2O2 + H+ -> HClO + H2O; only amino acids with free amino and carboxylic acid groups on the alpha-carbon yield aldehydes when oxidized by the myeloperoxidase-H2O2-Cl- system. Incubation of the alpha-amino blocked analog Nalpha-acetyllysine with the complete myeloperoxidase system fails to generate detectable aldehyde
Cofactors: heme
Source tissue: neutrophil

van Dalen, C.J.; Winterbourn, C.C.; Senthilmohan, R.; Kettle, A.J. Nitrite as a substrate and inhibitor of myeloperoxidase. Implications for nitration and hypochlorous acid production at sites of inflammation (2000), J. Biol. Chem., 275, 11638-11644.
Organisms: Homo sapiens
Substrates and products: Cl- + H2O2 + H+ -> HClO + H2O; in the presence of physiological concentrations of nitrite and chloride, myeloperoxidase catalyzes little nitration of tyrosyl residues in a heptapeptide. However, the efficiency of nitration is enhanced at least 4fold by free tyrosine. Myeloperoxidase oxidizes free tyrosine to tyrosyl radicals that exchange with tyrosyl residues in peptides. These peptide radicals then couple with nitrogen dioxide to form 3-nitrotyrosyl residues; nitrite + L-tyrosine + H2O2 + H+ -> ? (poor substrate for myeloperoxidase, but free tyrosine facilitates nitration of tyrosyl residues by acting as a cosubstrate in the reaction); thiocyanate + H2O2 + H+ -> ?
Cofactors: heme
Inhibitors (-): nitrite (nitrite is an excellent inhibitor of the chlorination activity of myeloperoxidase, there is progressive inhibition of enzyme activity with increasing concentration of nitrite up to a maximum of 80%. Upon addition of 100 mM L-tyrosine, enzyme activity is completely restored)
IC50: 0.0013 mM for nitrite (at 21°C in 50 mM sodium phosphate buffer, pH 7.4)
kcat: 0.7 s-1 for nitrite (at 21°C in 50 mM sodium phosphate buffer, pH 7.4); 28.5 s-1 for Cl- (at 21°C in 50 mM sodium phosphate buffer, pH 7.4); 30.5 s-1 for thiocyanate (at 21°C in 50 mM sodium phosphate buffer, pH 7.4)
Function: physiological function (at sites of inflammation myeloperoxidase will nitrate proteins, even though nitrite is a poor substrate, because the co-substrate tyrosine will be available to facilitate the reaction)
Source tissue: leukocyte; neutrophil

Fiedler, T.J.; Davey, C.A.; Fenna, R.E. X-ray crystal structure and characterization of halide-binding sites of human myeloperoxidase at 1.8 A resolution (2000), J. Biol. Chem., 275, 11964-11971.
Organisms: Homo sapiens
Protein: MPO (P05164)
Natural substrates and products: Cl- + H2O2 + H+ -> HClO + H2O
Cofactors: heme
Inhibitors (-): Br- (bromide binding to the halide-binding site responsible for shifts in the Soret band of the absorption spectrum of myeloperoxidase inhibits the enzyme by effectively competing with H2O2 for access to the distal histidine)
Source tissue: neutrophil
Subunits: homodimer (x-ray crystallography)
Crystal structure: hanging drop vapor diffusion method, using 50 mM sodium acetate (pH 5.5), 50 mM ammonium sulfate, 2 mM calcium chloride, and 22-25% (w/v) PEG 8k, at 18°C
Names used: MPO (isoform C)

Rosen, H.; Crowley, J.R.; Heinecke, J.W. Human neutrophils use the myeloperoxidase-hydrogen peroxide-chloride system to chlorinate but not nitrate bacterial proteins during phagocytosis (2002), J. Biol. Chem., 277, 30463-30468.
Organisms: Homo sapiens
Substrates and products: Cl- + H2O2 + H+ -> HClO + H2O
Cofactors: heme
Function: physiological function (human neutrophils use the myeloperoxidase-hydrogen peroxide-chloride system to chlorinate but not nitrate Escherichia coli proteins during phagocytosis)
Localisation: phagolysosome
Source tissue: neutrophil
Names used: MPO

Wang, Y.; Rosen, H.; Madtes, D.K.; Shao, B.; Martin, T.R.; Heinecke, J.W.; Fu, X. Myeloperoxidase inactivates TIMP-1 by oxidizing its N-terminal cysteine residue: an oxidative mechanism for regulating proteolysis during inflammation (2007), J. Biol. Chem., 282, 31826-31834.
Organisms: Homo sapiens
Substrates and products: Cl- + H2O2 + H+ -> HClO + H2O
Function: physiological function (HOCl generated by the MPO-H2O2-chloride system inactivates tissue inhibitor of metalloproteinase-1 by oxidizing its N-terminal cysteine)
Source tissue: phagocyte
Names used: MPO

Ramos, D.R.; Garcia, M.V.; Canle, L.M.; Santaballa, J.A.; Furtmuller, P.G.; Obinger, C. Myeloperoxidase-catalyzed chlorination: the quest for the active species (2008), J. Inorg. Biochem., 102, 1300-1311.
Organisms: Homo sapiens
Natural substrates and products: Cl- + H2O2 -> HClO + H2O
Substrates and products: HClO released from the enzyme chlorinates L-Pro-Gly-Gly producing N-chloro-L-Pro-Gly-Gly. L-taurine, a smaller substrate, may be chlorinated in the heme product of the enzyme
Cofactors: heme
pH optimum: 4.5-5 (a maximum of MPO-mediated chlorination rate is observed for L-Pro-Gly-Gly and Tau when [H2O2] is 0.3-0.7 mM and pH is at 4.5-5.0)
Names used: MPO

Gaut, J.P.; Yeh, G.C.; Tran, H.D.; Byun, J.; Henderson, J.P.; Richter, G.M.; Brennan, M.L.; Lusis, A.J.; Belaaouaj, A.; Hotchkiss, R.S.; Heinecke, J.W. Neutrophils employ the myeloperoxidase system to generate antimicrobial brominating and chlorinating oxidants during sepsis (2001), Proc. Natl. Acad. Sci. USA, 98, 11961-11966.
Organisms: Homo sapiens
Substrates and products: Cl- + H2O2 + H+ -> HClO + H2O; myeloperoxidase generates 3-chlorotyrosine and 3-bromotyrosine during sepsis. In the brominating pathway, myeloperoxidase initially produces HOCl, which reacts with Br2 to generate brominating intermediates. Both chlorination and bromination of N-acetyl-L-tyrosine to N-acetyl-L-3-chlorotyrosine or N-acetyl-L-3-bromotyrosine are optimal under acidic conditions, but significant levels of the halogenated amino acids are also generated at neutral pH. Under acidic (pH 5.9) and neutral conditions, bromination by myeloperoxidase requires both enzyme and H2O2, it is inhibited by catalase (a peroxide scavenger), sodium azide (a heme poison), and taurine (a scavenger of hypohalous acids)
Function: malfunction (mice deficient in myeloperoxidase are more likely than wild type mice to die from infection by polymicrobial sepsis); physiological function (myeloperoxidase protects against sepsis in vivo by producing halogenating species, myeloperoxidase plays an important role in host defense against bacterial pathogens)
Source tissue: HL-60 cell; neutrophil

Abdel-Naim, A.B.; Mohamadin, A.M. Myeloperoxidase-catalyzed oxidation of chloroacetonitrile to cyanide (2004), Toxicol. Lett., 146, 249-257.
Organisms: Homo sapiens
Substrates and products: Cl- + H2O2 + chloroacetonitrile -> HClO + H2O + cyanide (chloride ion (Cl-) is the dominant electron donor, chloroacetonitrile is activated to cyanide by myeloperoxidase/H2O2/Cl- system in vitro)
Activators (+): D-penicillamine (addition of D-penicillamine significantly enhances the rate of chloroacetonitrile oxidation and cyanide release by the myeloperoxidase/H2O2/Cl- system (17.2% increase at 5 mM)); glutathione (addition of glutathione significantly enhances the rate of chloroacetonitrile oxidation and cyanide release by the myeloperoxidase/H2O2/Cl- system (24% increase at 5 mM)); L-cysteine (addition of L-cysteine significantly enhances the rate of chloroacetonitrile oxidation and cyanide release by the myeloperoxidase/H2O2/Cl- system (45.4% increase at 5 mM)); N-acetyl-L-cysteine (addition of N-acetyl-L-cysteine significantly enhances the rate of chloroacetonitrile oxidation and cyanide release by the myeloperoxidase/H2O2/Cl- system (16.3% increase at 5 mM))
Inhibitors (-): 4-aminobenzoic acid hydrazine (metabolism of chloroacetonitrile to cyanide by MPO/H2O2/Cl- system is significantly reduced by 4-amino benzoic acid hydrazine to 52.6% of control value); catalase (addition of the antioxidant enzyme catalase to incubation mixtures results in 56.1% decrease in cyanide release by MPO/H2O2/Cl- system); indomethacin (metabolism of chloroacetonitrile to cyanide by MPO/H2O2/Cl- system is significantly reduced by indomethacin to 88.9% of control value); Sodium azide (metabolism of chloroacetonitrile to cyanide by MPO/H2O2/Cl- system is significantly reduced by sodium azide to 43.9% of control value)
KM: 0.089 mM for Chloroacetonitrile (at pH 5.5, 37°C, 0.1 mM KCl, 0.5 mM H2O2, 0.15 mM chloroacetonitrile, 5 units/ml MPO, and 0.25 mM NaOCl during an incubation period of 60 min)
Source tissue: leukocyte
pH optimum: 5.5 (optimum pH for the activation of chloroacetonitrile to cyanide by the myeloperoxidase/H2O2/Cl- system)
Temperature optimum: 37 °C (optimum temperature for the activation of chloroacetonitrile to cyanide by the myeloperoxidase/H2O2/Cl- system)
Names used: MPO

Queiroz, R.F.; Vaz, S.M.; Augusto, O. Inhibition of the chlorinating activity of myeloperoxidase by tempol: revisiting the kinetics and mechanisms (2011), Biochem. J., 439, 423-431.
Organisms: Homo sapiens
Protein: MPO (P05164)
Substrates and products: taurine + Cl- + H2O2 -> taurine chloramine + H2O
Inhibitors (-): 4-hydroxy-2,2,6,6-tetramethyl piperidine-1-oxyl (i.e. tempol, inhibits both H2O2 consumption and taurine chlorination, reacts mostly as a reversible inhibitor of MPO by trapping it as MPO-II and the MPO-II-tempol complex, which are not within the chlorinating cycle)
Source tissue: commercial preparation; leukocyte

Kubala, L.; Kolarova, H.; Vitecek, J.; Kremserova, S.; Klinke, A.; Lau, D.; Chapman, A.L.; Baldus, S.; Eiserich, J.P. The potentiation of myeloperoxidase activity by the glycosaminoglycan-dependent binding of myeloperoxidase to proteins of the extracellular matrix (2013), Biochim. Biophys. Acta, 1830, 4524-4536.
Organisms: Homo sapiens
Function: physiological function (enzyme binds to the extracellular matrix proteins collagen IV and fibronectin, and this association is enhanced by the pre-incubation of these proteins with glycosaminoglycans. Correspondingly, an excess of glycosaminoglycans in solution during incubation inhibits the binding of enzyme to collagen IV and fibronectin. The oxidizing and chlorinating potential of myeloperoxidase is preserved upon binding to collagen IV and fibronectin, even the potentiation of enzyme activity in the presence of collagen IV and fibronectin is observed)
Source tissue: commercial preparation; leukocyte

Zeraik, M.L.; Ximenes, V.F.; Regasini, L.O.; Dutra, L.A.; Silva, D.H.; Fonseca, L.M.; Coelho, D.; Machado, S.A.; Bolzani, V.S. 4-Aminochalcones as novel inhibitors of the chlorinating activity of myeloperoxidase (2012), Curr. Med. Chem., 19, 5405-5413.
Organisms: Homo sapiens
Inhibitors (-): 4'-amino-4-fluorochalcone (potent inhibition of the chlorinating activity. Compound is not toxic to neutrophils at concentrations below 100 microM); 4'-amino-4-methylchalcone (potent inhibition of the chlorinating activity. Compound is not toxic to neutrophils at concentrations below 100 microM); 4'-aminochalcone (potent inhibition of the chlorinating activity. Compound is not toxic to neutrophils at concentrations below 100 microM)
IC50: 0.00025 mM for 4'-amino-4-fluorochalcone (pH not specified in the publication, temperature not specified in the publication); 0.00025 mM for 4'-amino-4-methylchalcone (pH not specified in the publication, temperature not specified in the publication); 0.000265 mM for 4'-aminochalcone (pH not specified in the publication, temperature not specified in the publication)
Source tissue: neutrophil

Soubhye, J.; Aldib, I.; Elfving, B.; Gelbcke, M.; Furtmueller, P.G.; Podrecca, M.; Conotte, R.; Colet, J.M.; Rousseau, A.; Reye, F.; Sarakbi, A.; Vanhaeverbeek, M.; Kauffmann, J.M.; Obinger, C.; Neve, J.; Prevost, M.; Zouaoui Boudjeltia, K.; Dufrasne, F.; Van Antwerpen, P. Design, synthesis, and structure-activity relationship studies of novel 3-alkylindole derivatives as selective and highly potent myeloperoxidase inhibitors (2013), J. Med. Chem., 56, 3943-3958.
Organisms: Homo sapiens
Protein: MPO (P05164)
Substrates and products: low-density lipoprotein + Cl- + H2O2 -> ? + H2O (product: enzyme produces oxidative modifications of the protein moiety of low density lipoproteins); taurine + Cl- + H2O2 -> taurine chloramine + H2O
Inhibitors (-): 4-(5-fluoro-1H-indol-3-yl)butanamide (reversible myeloperoxidase inhibitor, efficiently prevents enzyme-dependent LDL oxidation); 4-(7-fluoro-1H-indol-3-yl)butanamide; 5-(7-fluoro-1H-indol-3-yl)pentanamide
IC50: 0.000018 mM for 4-(5-fluoro-1H-indol-3-yl)butanamide (low density lipoprotein oxidation, pH 7.2, 37°C); 0.000018 mM for 4-(5-fluoro-1H-indol-3-yl)butanamide (taurine chlorination, pH 7.2, 37°C); 0.000024 mM for 4-(7-fluoro-1H-indol-3-yl)butanamide (low density lipoprotein oxidation, pH 7.2, 37°C); 0.000026 mM for 4-(7-fluoro-1H-indol-3-yl)butanamide (taurine chlorination, pH 7.2, 37°C); 0.000034 mM for 5-(7-fluoro-1H-indol-3-yl)pentanamide (taurine chlorination, pH 7.2, 37°C); 0.000044 mM for 5-(7-fluoro-1H-indol-3-yl)pentanamide (low density lipoprotein oxidation, pH 7.2, 37°C)

Shazeeb, M.; Xie, Y.; Gupta, S.; Bogdanov Jr., A. A novel paramagnetic substrate for detecting myeloperoxidase activity in vivo (2012), Mol. Imaging, 11, 433-443.
Organisms: Mus musculus
Application: analysis (detection of myeloperoxidase activity in vivo by use of a paramagneitc substrate. The sensing probe is obtained by replacing the reducing substrate serotonin with 5-hydroxytryptophan. The resulting probe bis-hydroxytryptophan-gadolinium diethylenetriamine pentaacetic acid in vitro improves solubility in water, acts as a substrate, induces cross linking of proteins in the presence of myeloperoxidase,produces oxidation products which bind to plasma proteins and does not follow first order reaction kinetics. Bis-hydroxytryptophan-gadolinium diethylenetriamine pentaacetic acid is retained for up to five days in myeloperoxidase-containing sites and cleared faster than serotonin diethylenetriamine pentaacetic acid from enzyme-negative sites)

Huang, J.; Smith, F.; Panizzi, P. Ordered cleavage of myeloperoxidase ester bonds releases active site heme leading to inactivation of myeloperoxidase by benzoic acid hydrazide analogs (2014), Arch. Biochem. Biophys., 548, 74-85 .
Organisms: Homo sapiens
Protein: MPO (P05164)
Natural substrates and products: Cl- + H2O2 + H+ -> HClO + H2O
Substrates and products: 10-acetyl-3,7-dihydroxyphenoxazine + H2O2 + H+ -> resorufin + H2O
Cofactors: heme
Inhibitors (-): 2-aminobenzoic acid hydrazide; 3-(dimethylamino) benzoic acid hydrazide; 4-(trifluoromethyl) benzoic acid hydrazide; 4-amino benzoic acid hydrazide; 4-fluorobenzoic acid hydrazide; 4-nitrobenzoic acid hydrazide; benzoic acid hydrazide; isoniazid; NaN3
Ki: 0.00024 mM for 4-amino benzoic acid hydrazide (at pH 5.6 and 25°C); 0.00026 mM for 2-aminobenzoic acid hydrazide (at pH 5.6 and 25°C); 0.00056 mM for 3-(dimethylamino) benzoic acid hydrazide (at pH 5.6 and 25°C); 0.00069 mM for benzoic acid hydrazide (at pH 5.6 and 25°C); 0.00083 mM for 4-fluorobenzoic acid hydrazide (at pH 5.6 and 25°C); 0.00084 mM for NaN3 (at pH 5.6 and 25°C); 0.00308 mM for 4-(trifluoromethyl) benzoic acid hydrazide (at pH 5.6 and 25°C); 0.0037 mM for 4-nitrobenzoic acid hydrazide (at pH 5.6 and 25°C); 0.01 mM for isoniazid (at pH 5.6 and 25°C)
IC50: 0.0005 mM for 2-aminobenzoic acid hydrazide (at pH 5.6 and 25°C); 0.00071 mM for 4-amino benzoic acid hydrazide (at pH 5.6 and 25°C); 0.00127 mM for 3-(dimethylamino) benzoic acid hydrazide (at pH 5.6 and 25°C); 0.00657 mM for NaN3 (at pH 5.6 and 25°C); 0.02245 mM for 4-fluorobenzoic acid hydrazide (at pH 5.6 and 25°C); 0.04083 mM for benzoic acid hydrazide (at pH 5.6 and 25°C); 0.05462 mM for 4-nitrobenzoic acid hydrazide (at pH 5.6 and 25°C); 0.1427 mM for 4-(trifluoromethyl) benzoic acid hydrazide (at pH 5.6 and 25°C); 0.2771 mM for isoniazid (at pH 5.6 and 25°C)
KM: 0.031 mM for 10-acetyl-3,7-dihydroxyphenoxazine (at pH 5.6 and 25°C)
kcat: 186 s-1 for 10-acetyl-3,7-dihydroxyphenoxazine (at pH 5.6 and 25°C)
Names used: MPO

Huang, J.; Smith, F.; Panizzi, J.R.; Goodwin, D.C.; Panizzi, P. Inactivation of myeloperoxidase by benzoic acid hydrazide (2015), Arch. Biochem. Biophys., 570, 14-22 .
Organisms: Homo sapiens
Natural substrates and products: Cl- + H2O2 + H+ -> HClO + H2O
Substrates and products: 10-acetyl-3,7-dihydroxyphenoxazine + H2O2 + H+ -> resorufin + H2O
Cofactors: heme
Inhibitors (-): 4-(trifluoromethyl) benzoic acid hydrazide; benzoic acid hydrazide; cyanine-5-hydrazide
Source tissue: neutrophil
Names used: MPO

Ding, Y.; Tian, R.; Yang, Z.; Chen, J.; Lu, N. Binding of human IgG to single-walled carbon nanotubes accelerated myeloperoxidase-mediated degradation in activated neutrophils (2016), Biophys. Chem., 218, 36-41 .
Organisms: Homo sapiens
Natural substrates and products: Cl- + H2O2 + H+ -> HClO + H2O
Substrates and products: the enzyme is able to degrade carboxylated single-walled carbon nanotubes
Source tissue: neutrophil
Names used: MPO

Aldib, I.; Gelbcke, M.; Soubhye, J.; Prevost, M.; Furtmueller, P.G.; Obinger, C.; Elfving, B.; Alard, I.C.; Roos, G.; Delporte, C.; Berger, G.; Dufour, D.; Zouaoui Boudjeltia, K.; Neve, J.; Dufrasne, F.; Van Antwerpen, P. Novel bis-arylalkylamines as myeloperoxidase inhibitors Design, synthesis, and structure-activity relationship study (2016), Eur. J. Med. Chem., 123, 746-762 .
Organisms: Homo sapiens
Protein: MPO (P05164)
Natural substrates and products: Cl- + H2O2 + H+ -> HClO + H2O
Substrates and products: Cl- + H2O2 + H+ + taurine + H+ -> taurine monochloroamine + 2 H2O
Cofactors: heme
Inhibitors (-): 1,4-bis[(2-fluorophenyl)methyl]piperazine; 1,4-bis[(3-fluorophenyl)methyl]piperazine; 1,4-bis[(4-fluorophenyl)methyl]piperazine; 1,4-dibenzylpiperazine; 2,2'-[piperazine-1,4-diylbis(methylene)]diphenol; 2-(2-[[(3-fluorophenyl)methyl]amino]ethyl)phenol; 2-(2-[[(4-fluorophenyl)methyl]amino]ethyl)phenol; 2-(3,5-bistrifluoromethylbenzylamino)-6-oxo-1H-pyrimidine-5-carbohydroxamic acid; 2-(3-[[(2-fluorophenyl)methyl]amino]propyl)phenol; 2-(3-[[(2-hydroxyphenyl)methyl]amino]propyl)phenol; 2-(3-[[(3-fluorophenyl)methyl]amino]propyl)phenol; 2-(3-[[(4-fluorophenyl)methyl]amino]propyl)phenol; 2-([[2-(2-fluorophenyl)ethyl]amino]methyl)phenol; 2-([[2-(2-hydroxyphenyl)ethyl]amino]methyl)phenol; 2-([[2-(2-methoxyphenyl)ethyl]amino]methyl)phenol; 2-([[2-(5-fluoro-1H-indol-3-yl)ethyl]amino]methyl)phenol; 2-([[3-(2-fluorophenyl)propyl]amino]methyl)phenol; 2-([[3-(2-methoxyphenyl)propyl]amino]methyl)phenol; 2-([[3-(5-fluoro-1H-indol-3-yl)propyl]amino]methyl)phenol; 2-[(piperidin-1-yl)methyl]phenol; 2-[(piperidin-3-yl)methyl]phenol; 2-[2-(benzylamino)ethyl]phenol; 2-[3-(benzylamino)propyl]phenol; 2-[[(2-phenylethyl)amino]methyl]phenol; 2-[[(3-phenylpropyl)amino]methyl]phenol; 5-fluorotryptamine; 8-[(2-aminoethyl)amino]-3,7-dihydro-3-methyl-7-(3-phenoxypropyl)-1H-purine-2,6-dione; bis-2,2'-[(dihydro-1,3(2H,4H) pyrimidinediyl)bis(-methylene)]phenol; N-benzyl-3-(5-fluoro-1H-indol-3-yl)propan-1-amine; N-[(2-fluorophenyl)methyl]-3-(2-methoxyphenyl)propan-1-amine; Salicylhydroxamic acid
IC50: 0.000054 mM for 2-([[3-(5-fluoro-1H-indol-3-yl)propyl]amino]methyl)phenol (at pH 7.4 and 25°C); 0.000085 mM for 2-([[2-(5-fluoro-1H-indol-3-yl)ethyl]amino]methyl)phenol (at pH 7.4 and 25°C); 0.00027 mM for 2-(3-[[(2-fluorophenyl)methyl]amino]propyl)phenol (at pH 7.4 and 25°C); 0.00035 mM for 2-(3-[[(2-hydroxyphenyl)methyl]amino]propyl)phenol (at pH 7.4 and 25°C); 0.00036 mM for 2-[3-(benzylamino)propyl]phenol (at pH 7.4 and 25°C); 0.00037 mM for 2-([[3-(2-fluorophenyl)propyl]amino]methyl)phenol (at pH 7.4 and 25°C); 0.00037 mM for 2-(3-[[(3-fluorophenyl)methyl]amino]propyl)phenol (at pH 7.4 and 25°C); 0.00049 mM for 2-(3-[[(4-fluorophenyl)methyl]amino]propyl)phenol (at pH 7.4 and 25°C); 0.0005 mM for bis-2,2'-[(dihydro-1,3(2H,4H) pyrimidinediyl)bis(-methylene)]phenol (at pH 7.4 and 25°C); 0.00065 mM for 2-([[2-(2-hydroxyphenyl)ethyl]amino]methyl)phenol (at pH 7.4 and 25°C); 0.00066 mM for 2-(2-[[(3-fluorophenyl)methyl]amino]ethyl)phenol (at pH 7.4 and 25°C); 0.00067 mM for 2-([[2-(2-fluorophenyl)ethyl]amino]methyl)phenol (at pH 7.4 and 25°C); 0.0007 mM for 2-[[(2-phenylethyl)amino]methyl]phenol (at pH 7.4 and 25°C); 0.0007 mM for N-[(2-fluorophenyl)methyl]-3-(2-methoxyphenyl)propan-1-amine (at pH 7.4 and 25°C); 0.00116 mM for 2-(2-[[(4-fluorophenyl)methyl]amino]ethyl)phenol (at pH 7.4 and 25°C); 0.0012 mM for 2-[[(3-phenylpropyl)amino]methyl]phenol (at pH 7.4 and 25°C); 0.0014 mM for 2,2'-[piperazine-1,4-diylbis(methylene)]diphenol (IC50 above 0.01 mM, at pH 7.4 and 25°C); 0.00185 mM for 2-([[2-(2-methoxyphenyl)ethyl]amino]methyl)phenol (at pH 7.4 and 25°C); 0.0025 mM for 2-([[3-(2-methoxyphenyl)propyl]amino]methyl)phenol (at pH 7.4 and 25°C); 0.0027 mM for 2-[2-(benzylamino)ethyl]phenol (at pH 7.4 and 25°C); 0.01 mM for 1,4-bis[(2-fluorophenyl)methyl]piperazine (IC50 above 0.01 mM, at pH 7.4 and 25°C); 0.01 mM for 1,4-bis[(3-fluorophenyl)methyl]piperazine (IC50 above 0.01 mM, at pH 7.4 and 25°C); 0.01 mM for 1,4-bis[(4-fluorophenyl)methyl]piperazine (IC50 above 0.01 mM, at pH 7.4 and 25°C); 0.01 mM for 1,4-dibenzylpiperazine (IC50 above 0.01 mM, at pH 7.4 and 25°C); 0.01 mM for 2-[(piperidin-1-yl)methyl]phenol (IC50 above 0.01 mM, at pH 7.4 and 25°C); 0.01 mM for 2-[(piperidin-3-yl)methyl]phenol (IC50 above 0.01 mM, at pH 7.4 and 25°C)
Names used: MPO

Sokolov, A.V.; Kostevich, V.A.; Kozlov, S.O.; Donskyi, I.S.; Vlasova, I.I.; Rudenko, A.O.; Zakharova, E.T.; Vasilyev, V.B.; Panasenko, O.M. Kinetic method for assaying the halogenating activity of myeloperoxidase based on reaction of celestine blue B with taurine halogenamines (2015), Free Radic. Res., 49, 777-789 .
Organisms: Homo sapiens
Protein: MPO (P05164)
Natural substrates and products: Cl- + H2O2 + H+ -> HClO + H2O
Substrates and products: Cl- + H2O2 + H+ + taurine + H+ -> taurine monochloroamine + 2 H2O
Inhibitors (-): 4-aminobenzoic acid hydrazide; catalase; ceruloplasmin; cysteine; dapsone; methionine; NaN3; NaSCN; RPYLKVNPR; Salicylhydroxamic acid
IC50: 0.000001 mM for catalase (at pH 6.0 and 25°C); 0.00035 mM for ceruloplasmin (at pH 6.0 and 25°C); 0.00058 mM for RPYLKVNPR (at pH 6.0 and 25°C); 0.004 mM for 4-aminobenzoic acid hydrazide (at pH 6.0 and 25°C); 0.007 mM for dapsone (at pH 6.0 and 25°C); 0.021 mM for Salicylhydroxamic acid (at pH 6.0 and 25°C); 0.025 mM for NaSCN (at pH 6.0 and 25°C); 0.027 mM for cysteine (at pH 6.0 and 25°C); 0.043 mM for methionine (at pH 6.0 and 25°C); 0.055 mM for NaN3 (at pH 6.0 and 25°C)
Source tissue: HL-60 cell; leukocyte; neutrophil
Purification: heparin-Sepharose column chromatography, phenyl-agarose column chromatography, and Sephacryl S-200 gel filtration
Names used: donor:H2O2 oxidoreductase; MPO